# N-Acetyl-L-histidine
KEGG compound C02997

Properties
  Formula: C8H11N3O3
  Exact mass: 197.0800
  Mol weight: 197.19

Reactions
  Acetyl-CoA + L-Histidine <=> CoA + N-Acetyl-L-histidine (R01160, EC 2.3.1.33)

Cross-references
  CAS: 2497-02-1
  PubChem: 5906
  ChEBI: 16437
  NIKKAJI: J125.811G
